D-alanine biosynthesis in Xanthomonas oryzae pv. oryzae (strain MAFF 311018)

Class: Amino-acid biosynthesis

Sub-pathway: D-alanine from L-alanine
Step 1 of 1: Alanine racemase, gene alr (XOO0631), UniProt Q2P7U1, EC 5.1.1.1
  L-alanine = D-alanine [RHEA:20249]
  Cofactors: pyridoxal 5'-phosphate
  Function: Catalyzes the interconversion of L-alanine and D-alanine. May also act on other amino acids.
  Evidence for the pathway: by sequence model
